# E3 ubiquitin-protein ligase SIAH2
KEGG ortholog K08742
Symbol: SIAH2
EC: 2.3.2.27

Functional classification:
  KEGG Orthology (KO) > Brite Hierarchies > Protein families: genetic information processing > Ubiquitin system
  Enzymes > 2. Transferases > 2.3  Acyltransferases > 2.3.2  Aminoacyltransferases > 2.3.2.27  RING-type E3 ubiquitin transferase
  Ubiquitin system > Ubiquitin ligases (E3) > Single Ring-finger type E3 > SINA (Seven in absentia) proteins

Genes in model organisms:
  Homo sapiens (human): SIAH2
  Mus musculus (house mouse): Siah2
  Rattus norvegicus (rat): Siah2
  Danio rerio (zebrafish): siah2l

References:
  Habelhah H et al. Stress-induced decrease in TRAF2 stability is mediated by Siah2. EMBO J 21:5756-65 (2002) PMID:12411493
  Szargel R et al. Synphilin-1A inhibits seven in absentia homolog (SIAH) and modulates alpha-synuclein monoubiquitylation and inclusion formation. J Biol Chem 284:11706-16 (2009) PMID:19224863
